Nuclear factor NF-kappa-B p105 subunit (gene NFKB1, UniProt P19838, HMDBP02145, locus 4q24); also called DNA-binding factor KBF1, EBP-1, Nuclear factor NF-kappa-B p50 subunit, Nuclear factor of kappa light polypeptide gene enhancer in B-cells 1

Organism: Homo sapiens
Type: enzyme
Location: Nucleus; Cytoplasm
General function: Involved in protein binding
Specific function: NF-kappa-B is a pleiotropic transcription factor which is present in almost all cell types and is involved in many biological processed such as inflammation, immunity, differentiation, cell growth, tumorigenesis and apoptosis. NF- kappa-B is a homo- or heterodimeric complex formed by the Rel-like domain-containing proteins RELA/p65, RELB, NFKB1/p105, NFKB1/p50, REL and NFKB2/p52 and the heterodimeric p65-p50 complex appears to be most abundant one. The dimers bind at kappa-B sites in the DNA of their target genes and the individual dimers have distinct preferences for different kappa-B sites that they can bind with distinguishable affinity and specificity. Different dimer combinations act as transcriptional activators or repressors, respectively. NF-kappa-B is controlled by various mechanisms of post-translational modification and subcellular compartmentalization as well as by interactions with other cofactors or corepressors. NF-kappa-B complexes are held in the cytoplasm in an inactive state complexed with members of the NF- kappa-B inhibitor (I-kappa-B) family. In a conventional activation pathway, I-kappa-B is phosphorylated by I-kappa-B kinases (IKKs) in response to different activators, subsequently degraded thus liberating the active NF-kappa-B complex which translocates to the nucleus. NF-kappa-B heterodimeric p65-p50 and RelB-p50 complexes are transcriptional activators. The NF-kappa-B p50-p50 homodimer is a transcriptional repressor, but can act as a transcriptional activator when associated with BCL3. NFKB1 appears to have dual functions such as cytoplasmic retention of attached NF-kappa-B proteins by p105 and generation of p50 by a cotranslational processing. The proteasome-mediated process ensures the production of both p50 and p105 and preserves their independent function, although processing of NFKB1/p105 also appears to occur post- translationally. p50 binds to the kappa-B consensus sequence 5'- GGRNNYYCC-3', located in the enhancer region of genes involved in immune response and acute phase reactions. In a complex with MAP3K8, NFKB1/p105 represses MAP3K8-induced MAPK signaling; active MAP3K8 is released by proteasome-dependent degradation of NFKB1/p105
Domains: Ank (PF00023), Death (PF00531), RHD (PF00554)

Pathways
Acrivastine H1-Antihistamine Action (SMP59881); Alcaftadine H1-Antihistamine Action (SMP62881); Alimemazine H1-Antihistamine Action (SMP59689); Antazoline H1-Antihistamine Action (SMP57584); Astemizole H1-Antihistamine Action (SMP59897); Azatadine H1-Antihistamine Action (SMP59865); Azelastine H1-Antihistamine Action (SMP60741); Bamipine H1-Antihistamine Action (SMP62882); Bepotastine H1-Antihistamine Action (SMP60058); Betahistine H1-Antihistamine Action (SMP60744); Bilastine H1-Antihistamine Action (SMP60170); Bromodiphenhydramine H1-Antihistamine Action (SMP58813); Brompheniramine H1-Antihistamine Action (SMP57579); Buclizine H1-Antihistamine Action (SMP58964); Carbinoxamine H1-Antihistamine Action (SMP58797); Cetirizine H1-Antihistamine Action (SMP59058); Chlorcyclizine H1-Antihistamine Action (SMP58931); Chloropyramine H1-Antihistamine Action (SMP57585); Chlorphenamine H1-Antihistamine Action (SMP56661); Chlorphenoxamine H1-Antihistamine Action (SMP58903); Cinnarizine H1-Antihistamine Action (SMP59110); Clemastine H1-Antihistamine Action (SMP58891); Clocinizine H1-Antihistamine Action (SMP62788); Cyclizine H1-Antihistamine Action (SMP58923); Cyproheptadine H1-Antihistamine Action (SMP59694); Deptropine H1-Antihistamine Action (SMP62883); Desloratadine H1-Antihistamine Action (SMP60201); Dexbrompheniramine H1-Antihistamine Action (SMP57580); Dexchlorpheniramine H1-Antihistamine Action (SMP56811); Dimetindene H1-Antihistamine Action (SMP57582); Diphenhydramine H1-Antihistamine Action (SMP58785); Diphenylpyraline H1-Antihistamine Action (SMP58908); Doxepin H1-Antihistamine Action (SMP59872); Doxylamine H1-Antihistamine Action (SMP58803); Ebastine H1-Antihistamine Action (SMP60204); Embramine H1-Antihistamine Action (SMP62622); Emedastine H1-Antihistamine Action (SMP61040); Epinastine H1-Antihistamine Action (SMP61191); Fenethazine H1-Antihistamine Action (SMP59707); Fexofenadine H1-Antihistamine Action (SMP60218); Flunarizine H1-Antihistamine Action (SMP61047); Histamine H1 Receptor Activation (SMP63452); Histapyrrodine H1-Antihistamine Action (SMP58732); Homochlorcyclizine H1-Antihistamine Action (SMP62795); Hydroxyethylpromethazine H1-Antihistamine Action (SMP59710); Hydroxyzine H1-Antihistamine Action (SMP58936); Intracellular Signalling Through Adenosine Receptor A2a and Adenosine (SMP00320); Intracellular Signalling Through Adenosine Receptor A2b and Adenosine (SMP00321); Isothipendyl H1-Antihistamine Action (SMP59716); Ketotifen H1-Antihistamine Action (SMP59868); Latrepirdine H1-Antihistamine Action (SMP62623); Levocabastine H1-Antihistamine Action (SMP60224); Levocetirizine H1-Antihistamine Action (SMP59114); Loratadine H1-Antihistamine Action (SMP60195); Mebhydrolin H1-Antihistamine Action (SMP61052); Meclizine H1-Antihistamine Action (SMP58956); Mepyramine H1-Antihistamine Action (SMP57583); Mequitazine H1-Antihistamine Action (SMP59720); Methapyrilene H1-Antihistamine Action (SMP58741); Methdilazine H1-Antihistamine Action (SMP59730); Mirtazapine H1-Antihistamine Action (SMP62885); Mizolastine H1-Antihistamine Action (SMP60230); Olopatadine H1-Antihistamine Action (SMP60740); Orphenadrine H1-Antihistamine Action (SMP58808); Oxatomide H1-Antihistamine Action (SMP59044); Oxomemazine H1-Antihistamine Action (SMP59738); Phenbenzamine H1-Antihistamine Action (SMP59702); Phenindamine H1-Antihistamine Action (SMP61190); Pheniramine H1-Antihistamine Action (SMP56662); Phenyltoloxamine H1-Antihistamine Action (SMP58916); Pimethixene H1-Antihistamine Action (SMP62886); Promethazine H1-Antihistamine Action (SMP59211); Propiomazine H1-Antihistamine Action (SMP62625); Pyrrobutamine H1-Antihistamine Action (SMP62887); Quetiapine H1-Antihistamine Action (SMP62884); Quifenadine H1-Antihistamine Action (SMP60743); Rupatadine H1-Antihistamine Action (SMP60235); Talastine H1-Antihistamine Action (SMP57586); Temelastine H1-Antihistamine Action (SMP62880); Terfenadine H1-Antihistamine Action (SMP60208); Thenalidine H1-Antihistamine Action (SMP62894); Thenyldiamine H1-Antihistamine Action (SMP62624); Thiazinamium H1-Antihistamine Action (SMP60742); Thonzylamine H1-Antihistamine Action (SMP58769); Tolpropamine H1-Antihistamine Action (SMP62621); Tripelennamine H1-Antihistamine Action (SMP57587); Triprolidine H1-Antihistamine Action (SMP57581); Tritoqualine H1-Antihistamine Action (SMP62895)

Associated metabolites
cis,trans-5'-Hydroxythalidomide (PMID 15723633, 11752352); Pranlukast (PMID 12801315, 12801316)

Gene Ontology
Component: organelle; membrane-bounded organelle; intracellular membrane-bounded organelle; nucleus
Function: sequence-specific dna binding transcription factor activity; protein binding; binding
Process: biological regulation; regulation of biological process; regulation of metabolic process; regulation of macromolecule metabolic process; regulation of gene expression; regulation of transcription; regulation of transcription, dna-dependent; regulation of cellular process; signal transduction

References
PMID 15489334, PMID 19690332, PMID 11094166, PMID 17974005, PMID 18220336, PMID 14743216, PMID 2203531, PMID 2234062, PMID 1992489, PMID 8825636, PMID 1740106, PMID 8087845, PMID 8152812, PMID 8628291, PMID 8710491, PMID 9315679, PMID 9529257, PMID 10469655, PMID 9950430, PMID 10970863, PMID 11327828, PMID 11468175, PMID 11297557, PMID 13679070, PMID 11739381, PMID 12393603, PMID 12471036, PMID 12871932, PMID 12482991, PMID 14769797, PMID 15169888, PMID 15102766, PMID 15485931, PMID 7830764, PMID 9865693